Pectin degradation in Escherichia coli O139:H28 (strain E24377A / ETEC)

Class: Glycan metabolism

Sub-pathway: 2-dehydro-3-deoxy-D-gluconate from pectin
Step 4 of 5: 4-deoxy-L-threo-5-hexosulose-uronate ketol-isomerase, gene kduI (EcE24377A_3165), UniProt A7ZQV1, EC 5.3.1.17
  5-dehydro-4-deoxy-D-glucuronate = 3-deoxy-D-glycero-2,5-hexodiulosonate [RHEA:23896]
  Cofactors: Zn(2+)
  Function: Catalyzes the isomerization of 5-dehydro-4-deoxy-D-glucuronate to 3-deoxy-D-glycero-2,5-hexodiulosonate.
  Evidence for the pathway: by sequence model
